Pyroquilon
KEGG compound C18487

Properties
- Formula: C11H11NO
- Exact mass: 173.0841
- Mol weight: 173.2111

Classification
- Pesticides > Pesticides > Fungicides > Others

Cross-references
- CAS: 57369-32-1
- PubChem: 124489161
- ChEBI: 45141
- PDB-CCD: PYQ[PDBj]
